MNXR162283: reaction in the MetaNetX namespace

Reaction: Propanoyl-ACP (MNXM1094048) + CoA (MNXM727276) = propanoyl-CoA (MNXM1364266) + acyl carrier protein
Not balanced or not checked.
Compounds:
- Propanoyl-ACP (MNXM1094048; biggM:propacp)
- CoA (MNXM727276; chebi:57287), C21H32N7O16P3S, charge -4, SMILES CC(C)(COP(=O)([O-])OP(=O)([O-])OC[C@H]1O[C@@H](N2C=NC3=C2N=CN=C3N)[C@H](O)[C@@H]1OP(=O)([O-])[O-])[C@@H](O)C(=O)NCCC(=O)NCCS
- propanoyl-CoA (MNXM1364266; chebi:57392), C24H36N7O17P3S, charge -4, SMILES CCC(=O)SCCNC(=O)CCNC(=O)[C@H](O)C(C)(C)COP(=O)([O-])OP(=O)([O-])OC[C@H]1O[C@@H](N2C=NC3=C2N=CN=C3N)[C@H](O)[C@@H]1OP(=O)([O-])[O-]
- acyl carrier protein (named as in the source reaction)

The same reaction in each source database:
- BiGG PPACO: Coenzyme A + Propanoyl-ACP = Acyl carrier protein + Propanoyl-CoA
